MNXR133801: hexokinase

Reaction: D-arabinose 5-phosphate + H(+) + ADP = beta-D-arabinofuranose + ATP
Mass and charge balanced.
Compounds:
- D-arabinose 5-phosphate (MNXM1137677; chebi:57693), C5H9O8P, charge -2, SMILES O=C[C@@H](O)[C@H](O)[C@H](O)COP(=O)([O-])[O-]
- H(+) (MNXM1; mnx:PROTON), H, charge 1, SMILES [H+]
- ADP (MNXM40333; chebi:456216), C10H12N5O10P2, charge -3, SMILES NC1=NC=NC2=C1N=CN2[C@@H]1O[C@H](COP(=O)([O-])OP(=O)([O-])[O-])[C@@H](O)[C@H]1O
- beta-D-arabinofuranose (MNXM167279; chebi:79055), C5H10O5, charge 0, SMILES OC[C@H]1O[C@@H](O)[C@@H](O)[C@@H]1O
- ATP (MNXM3; chebi:30616), C10H12N5O13P3, charge -4, SMILES NC1=NC=NC2=C1N=CN2[C@@H]1O[C@H](COP(=O)([O-])OP(=O)([O-])OP(=O)([O-])[O-])[C@@H](O)[C@H]1O
EC numbers: 2.7.1.1 (hexokinase)

The same reaction in each source database:
- SABIO-RK 9562: ATP + beta-D-Arabinofuranose = ADP + D-Arabinose 5-phosphate
